EC 2.6.1.71: lysine--pyruvate 6-transaminase

Other names: lysine--pyruvate 6-aminotransferase
Class: Transferases (EC 2.-.-.-) > Transferring nitrogenous groups (EC 2.6.-.-) > Transaminases (EC 2.6.1.-)
Reaction catalysed:
- L-lysine + pyruvate = (S)-2-amino-6-oxohexanoate + L-alanine
Rhea reactions: L-lysine + pyruvate = (S)-2-amino-6-oxohexanoate + L-alanine (RHEA:19393)
